N(5)-(cytidine 5'-diphosphoramidyl)-L-glutamine (cpd38128) in ModelSEED biochemistry

formula C14H21N5O13P2, charge -2; SMILES Nc1ccn([C@@H]2O[C@H](COP(=O)([O-])OP(=O)([O-])NC(=O)CC[C@H]([NH3+])C(=O)[O-])[C@@H](O)[C@H]2O)c(=O)n1; InChIKey LXCLWZMVNJKMKJ-MXMUJRTHSA-L

Synonyms: N5-(cytidine 5'-diphosphoramidyl)-L-glutamine; N5-CDP-L-Gln; N5-CDP-L-glutamine; N(5)-CDP-L-Gln; N(5)-CDP-L-glutamine

MetaCyc CPD-21619; ChEBI 141583

Formed in:
- CTP + H+ + L-glutamine phosphate <=> PPi + N(5)-(cytidine 5'-diphosphoramidyl)-L-glutamine (rxn54269)
Consumed in:
- H2O + N(5)-(cytidine 5'-diphosphoramidyl)-L-glutamine <=> L-Glutamate + H+ + cytidine 5'-diphosphoramidate (rxn54270)